Relations of Homo sapiens FEZ1 in Comparative Toxicogenomics Database, through Pathway Commons
Pathway Commons computed the links between genes from records about chemicals. Many just mean that two genes share a chemical or a treatment in the cited papers.

FEZ1 has its expression controlled by NOG [PMID 27188386].
FEZ1 is affected by (-)-demecolcine [PMID 23649840]; 17beta-estradiol [PMID 31614463]; 2-methylcholine [PMID 21179406]; Aflatoxin B2 alpha [PMID 30157460]; Mecamylamine [PMID 12588870]; N(alpha)-methyl-L-tryptophan [PMID 31054353]; N,N,N',N'-tetrakis(2-pyridylmethyl)ethylenediamine [PMID 12756304]; Nicotine [PMID 12588870]; S-(1,2-dichlorovinyl)-L-cysteine [PMID 35811015]; aflatoxin B1 [PMID 27153756]; aldehyde [PMID 25014914]; all-trans-retinoic acid [PMID 21934132]; aripiprazole [PMID 31476115]; arsenite(3-) [PMID 23974009]; benzo[a]pyrene [PMID 27901495, 30157460]; bis(2-ethylhexyl) phthalate [PMID 31163220]; bisphenol A [PMID 25181051, 25912373, 26063408, 26364221, 30816183, 31715268 and 4 more]; butan-1-ol [PMID 29432896]; butanal [PMID 26079696]; cisplatin [PMID 27392435]; crocidolite asbestos [PMID 23634900]; disodium selenite [PMID 18175754]; dorsomorphin [PMID 27188386]; doxorubicin [PMID 29803840]; ethanol [PMID 29432896].
FEZ1 is affected by ethyl methanesulfonate [PMID 23649840]; formaldehyde [PMID 23649840]; hydrogen peroxide [PMID 21179406]; isobutanol [PMID 29432896]; mercury dibromide [PMID 26272509, 27188386]; methyl methanesulfonate [PMID 23649840]; methylmercury chloride [PMID 23103053, 28001369]; ozone [PMID 31476115]; p-chloromercuribenzoic acid [PMID 26272509, 27188386]; panobinostat [PMID 26272509, 27188386]; pentanal [PMID 26079696]; phenylmercury acetate [PMID 26272509, 27188386]; propanal [PMID 26079696]; silicon dioxide [PMID 25895662]; sodium arsenite [PMID 28589171]; succimer [PMID 26378955]; sunitinib [PMID 31533062]; temozolomide [PMID 31758290]; testosterone enanthate [PMID 17440010]; trichostatin A [PMID 24935251, 26272509, 27188386]; triclosan [PMID 30510588]; tubocurarine [PMID 12588870]; valproic acid [PMID 17292431, 19101580, 19136453, 21427059, 23179753, 24383497 and 5 more]; zinc sulfate [PMID 12756304]; zoledronic acid [PMID 24714768].